Cellular and molecular interactions between HCL cells and their microenvironment
The microenvironment in hairy cell leukemia: pathways and potential therapeutic targets. Jan A. Burger, et al. Leuk Lymphoma. ;52(0 2):94-98. PMC4136471, F2

Cellular and molecular interactions between HCL cells and their microenvironment. HCL cells express CXCR4 chemokine receptors and adhesion molecules for adhesion to MSCs, endothelial cells, and extracellular matrix. These pathways are critical for homing and retention within the marrow and possibly also the spleen. In these tissues, HCL cells can also interact with other accessory cells, such as T cells, and may become activated via the BCR. It is currently unknown whether BCR-related kinases (Syk, Btk, PI3K) play a role in BCR signaling in HCL; however, these kinases and CXCR4 are currently targeted in first clinical trials in patients with other mature B-cell malignancies. Cross-talk between HCL cells and their microenvironment leads to activation of downstream pathways in HCs, such as mitogen activated protein (MAP) kinases and the nuclear factor κB (NFκB) pathway.

Possible Homo sapiens genes, matched automatically to the figure's text: CD40, BCR, BTK, SYK, CXCR4, CD44, CXCL12, MSC
